Reactions and enzymes of one metabolic pathway
1. ATP + oxalate + CoA = AMP + diphosphate + oxalyl-CoA
   enzyme: oxalate-CoA ligase (EC 6.2.1.8) [Saccharomyces cerevisiae S288C PCS60; Arabidopsis thaliana AAE3]
   note: natural substrates
   ids: KEGG R01558; MetaCyc OXALATE--COA-LIGASE-RXN; BRENDA BR91
2. oxalyl-CoA = formyl-CoA + CO2
   enzyme: oxalyl-CoA decarboxylase (EC 4.1.1.8) [Escherichia coli K-12 oxc]
   note: natural substrates
   ids: KEGG R01908; MetaCyc OXALYL-COA-DECARBOXYLASE-RXN; SABIO-RK 1962; BRENDA BR339
3. formyl-CoA + H2O = CoA + formate
   enzyme: formyl-CoA hydrolase (EC 3.1.2.10)
   note: natural substrates
   ids: KEGG R00521; MetaCyc FORMYL-COA-HYDROLASE-RXN; BRENDA BR10670
4. formate + NAD+ = CO2 + NADH + H+
   enzyme: formate dehydrogenase (EC 1.17.1.9) [Saccharomyces cerevisiae S288C FDH1; Escherichia coli K-12 fdoG; Arabidopsis thaliana FDH1]
   note: natural substrates
   ids: KEGG R00519; MetaCyc 1.2.1.2-RXN; SABIO-RK 939; BRENDA BR29391
Gene names in square brackets are Swiss-Prot proteins with that EC number.

Pathway: oxalate degradation VI (MetaCyc pathway; reactions matched in BKMS-react)